NT5E: pathway-derived functional interactions
Reactome functional interaction network. Organism: Homo sapiens.

- NT5E is acted on by [expression control] ATF1, ATF2, ESR1, HIF1A, LEF1, TFAP2A.